Urothelial cell injury/death leads to Increase, Regenerative cell proliferation (urothelial cells)
Key event relationship 2084, AOP-Wiki
Upstream event: Urothelial cell injury/death
Downstream event: Increase, Regenerative cell proliferation (urothelial cells)

Part of:
- AOP for urothelial carcinogenesis due to chemical cytotoxicity by mitochondrial impairment (AOP 335)